Methamidophos: biotransformation pathway (enviPath, EAWAG-BBD)

Methamidophos (O,S-dimethyl phosphoramidothioate) is a widely used organophosphorus insecticide. Because of its persistence and toxicity, its use has been prohibited or restricted in several countries. Thus its biodegradation is of interest ([http://www.ncbi.nlm.nih.gov/pubmed/19960233|Wang et al., 2010]). Hyphomicrobium sp. MAP-1 can utilize methamidophos as its sole carbon, nitrogen, and phosphorous source for growth. The first step in the pathway is cleavage of the P-N bond to form O,S-dimethyl hydrogen thiophosphate. This is hydrolyzed at either the P-O bond to form S-methyl dihydrogen thiophosphate, or the P-S bond to form methyl dihydrogen phosphate. It is proposed that these last two compounds are further hydrolyzed to phosphate ([http://www.ncbi.nlm.nih.gov/pubmed/19960233|Wang et al., 2010]).